methyl vanillate
Homo sapiens, Comparative Toxicogenomics Database, MeSH C000618837

Methyl vanillate results in increased expression of mRNA:
- DUOX2, NOX5 (PMID 35523312)

Methyl vanillate results in decreased expression of mRNA:
- NOX4 (PMID 35523312)

Effects on cell and tissue processes:
- methyl vanillate affects apoptotic process, in Mammary Glands, Human, Cell Line, Transformed (PMID 35523312)
- methyl vanillate results in increased apoptotic process, in MCF-7 Cells (PMID 35523312)
- methyl vanillate results in increased apoptotic process, in Breast, Cell Line, Tumor (PMID 35523312)
- methyl vanillate affects cellular metabolic process, in Mammary Glands, Human, Cell Line, Transformed (PMID 35523312)
- methyl vanillate results in decreased cellular metabolic process, in MCF-7 Cells (PMID 35523312)
- methyl vanillate results in decreased cellular metabolic process, in Breast, Cell Line, Tumor (PMID 35523312)
- methyl vanillate results in increased necrotic cell death, in MCF-7 Cells (PMID 35523312)
- methyl vanillate affects reactive oxygen species metabolic process, in MCF-7 Cells (PMID 35523312)
- methyl vanillate affects reactive oxygen species metabolic process, in Breast, Cell Line, Tumor (PMID 35523312)
- methyl vanillate affects reactive oxygen species metabolic process, in Mammary Glands, Human, Cell Line, Transformed (PMID 35523312)
- [methyl vanillate affects reactive oxygen species metabolic process] which results in increased abundance of Reactive Oxygen Species, in MCF-7 Cells (PMID 35523312)
- [methyl vanillate affects reactive oxygen species metabolic process] which results in increased abundance of Reactive Oxygen Species, in Breast, Cell Line, Tumor (PMID 35523312)
- [methyl vanillate affects reactive oxygen species metabolic process] which results in increased abundance of Reactive Oxygen Species, in Mammary Glands, Human, Cell Line, Transformed (PMID 35523312)
